MNXR118788: 20-O-multi-glycoside ginsenosidase

Reaction: ginsenoside Rb3 + H2O = D-xylose + (20S)-ginsenoside Rd
Mass and charge balanced.
Compounds:
- ginsenoside Rb3 (MNXM147112; chebi:77153), C53H90O22, charge 0, SMILES CC(C)=CCC[C@](C)(O[C@@H]1O[C@H](CO[C@@H]2OC[C@@H](O)[C@H](O)[C@H]2O)[C@@H](O)[C@H](O)[C@H]1O)[C@H]1CC[C@]2(C)[C@@H]1[C@H](O)C[C@@H]1[C@@]3(C)CC[C@H](O[C@@H]4O[C@H](CO)[C@@H](O)[C@H](O)[C@H]4O[C@@H]4O[C@H](CO)[C@@H](O)[C@H](O)[C@H]4O)C(C)(C)[C@@H]3CC[C@]12C
- H2O (WATER; mnx:WATER), H2O, charge 0, SMILES [H]O[H]
- D-xylose (MNXM169454; chebi:53455), C5H10O5, charge 0, SMILES OC1OC[C@@H](O)[C@H](O)[C@H]1O
- (20S)-ginsenoside Rd (MNXM726320; chebi:67988), C48H82O18, charge 0, SMILES CC(C)=CCC[C@](C)(O[C@@H]1O[C@H](CO)[C@@H](O)[C@H](O)[C@H]1O)[C@H]1CC[C@]2(C)[C@@H]1[C@H](O)C[C@@H]1[C@@]3(C)CC[C@H](O[C@@H]4O[C@H](CO)[C@@H](O)[C@H](O)[C@H]4O[C@@H]4O[C@H](CO)[C@@H](O)[C@H](O)[C@H]4O)C(C)(C)[C@@H]3CC[C@]12C
EC numbers: 3.2.1.195 (20-O-multi-glycoside ginsenosidase)

The same reaction in each source database:
- MetaCyc RXN-14596: ginsenoside Rb3 + H2O => ginsenoside Rd + D-xylopyranose
- ModelSEED rxn41120: H2O + ginsenoside Rb3 = Xylose + ginsenoside Rd
